Reaction: L-Cysteine + Cyanide <-> 3-Cyano-L-alanine + Sulfide (SABIO-RK)

Arabidopsis thaliana: L-3-cyanoalanine synthase (EC 4.4.1.9), CYSC1 (Q9S757). Source: Three Arabidopsis genes encoding proteins with differential activities for cysteine synthase and beta-cyanoalanine synthase (PMID 10845460).
  - L-Cysteine + Cyanide => Sulfide + 3-Cyano-L-alanine; cofactor Pyridoxal phosphate; rate law Hill Cooperativity; recombinant; pH 10, 30 °C; kcat/Km(L-Cysteine) 0.019 M^-1 s^-1, Hill coefficient(L-Cysteine) 1.1 ± 0.04, kcat 2.667e-06 ± 1e-07 s^-1, Hill constant(L-Cysteine) 0.00014 ± 2e-05 M, concentration(L-Cysteine) 2.5e-05 to 0.0005 M, concentration(Cyanide) 0.00025 M
  - L-Cysteine + Cyanide => 3-Cyano-L-alanine + Sulfide; cofactor Pyridoxal phosphate; rate law Hill Cooperativity; recombinant; pH 10, 30 °C; kcat/Km(Cyanide) 0.1083 M^-1 s^-1, Hill coefficient(Cyanide) 1.13 ± 0.06, kcat 2.167e-06 ± 8.333e-08 s^-1, concentration(L-Cysteine) 0.0005 M, concentration(Cyanide) 5e-06 to 0.00025 M, Hill constant(Cyanide) 2e-05 ± 6e-06 M
Arabidopsis thaliana: L-3-cyanoalanine synthase (EC 4.4.1.9), CYSC1 (Q9S757). Source: beta-Cyanoalanine synthase is a mitochondrial cysteine synthase-like protein in spinach and Arabidopsis (PMID 10889265).
  - L-Cysteine + Cyanide => 3-Cyano-L-alanine + Sulfide; recombinant; pH 8.9, 30 °C; concentration(Cyanide) 0.025 M, specific enz. activity 0.001035 mol s^-1 g^-1, concentration(L-Cysteine) 0.005 M, Km(Cyanide) 6e-05 M, Km(L-Cysteine) 0.00254 M
Solanum tuberosum: L-3-cyanoalanine synthase (EC 4.4.1.9), PCAS-1 (Q76MX2). Source: Beta-cyanoalanine synthase and cysteine synthase from potato: molecular cloning, biochemical characterization, and spatial and hormonal regulation (PMID 11575729).
  - Cyanide + L-Cysteine => 3-Cyano-L-alanine + Sulfide; tissue bud; recombinant; pH 8.5; concentration(Cyanide) 0 to 0.005 M, specific enz. activity 0.001103 ± 6.783e-05 mol s^-1 g^-1, Km(Cyanide) 0.000134 ± 1.21e-05 M, concentration(L-Cysteine) 0 to 0.005 M, Km(L-Cysteine) 0.00276 ± 0.000253 M
Solanum tuberosum: L-3-cyanoalanine synthase (EC 4.4.1.9), PCS-2-1 (Q9FS26). Source: Beta-cyanoalanine synthase and cysteine synthase from potato: molecular cloning, biochemical characterization, and spatial and hormonal regulation (PMID 11575729).
  - L-Cysteine + Cyanide => 3-Cyano-L-alanine + Sulfide; tissue bud; recombinant; pH 8.5; Km(L-Cysteine) 3.84e-05 ± 2.87e-06 M, specific enz. activity 7.067e-05 ± 1.218e-06 mol s^-1 g^-1, concentration(Cyanide) 0 to 0.005 M, Km(Cyanide) 0.0151 ± 0.000253 M, concentration(L-Cysteine) 0 to 0.005 M
Solanum tuberosum: L-3-cyanoalanine synthase (EC 4.4.1.9), PCS-1 (Q9FS27). Source: Beta-cyanoalanine synthase and cysteine synthase from potato: molecular cloning, biochemical characterization, and spatial and hormonal regulation (PMID 11575729).
  - L-Cysteine + Cyanide => 3-Cyano-L-alanine + Sulfide; tissue bud; recombinant; pH 8.5; concentration(L-Cysteine) 0 to 0.005 M, Km(Cyanide) 0.0142 ± 0.000287 M, specific enz. activity 4.383e-05 ± 7.783e-07 mol s^-1 g^-1, Km(L-Cysteine) 5.12e-05 ± 4.19e-06 M, concentration(Cyanide) 0 to 0.005 M
Spinacia oleracea: L-3-cyanoalanine synthase (EC 4.4.1.9), CYSK (P32260). Source: beta-Cyanoalanine synthase is a mitochondrial cysteine synthase-like protein in spinach and Arabidopsis (PMID 10889265).
  - L-Cysteine + Cyanide => 3-Cyano-L-alanine + Sulfide; recombinant; pH 8.9, 30 °C; Km(Cyanide) 0.00541 M, Km(L-Cysteine) 6e-05 M, concentration(Cyanide) 0.025 M, specific enz. activity 0.0003883 mol s^-1 g^-1, concentration(L-Cysteine) 0.005 M
Spinacia oleracea: L-3-cyanoalanine synthase (EC 4.4.1.9), Q00834. Source: beta-Cyanoalanine synthase is a mitochondrial cysteine synthase-like protein in spinach and Arabidopsis (PMID 10889265).
  - L-Cysteine + Cyanide => Sulfide + 3-Cyano-L-alanine; recombinant; pH 8.9, 30 °C; Km(Cyanide) 0.00518 M, concentration(Cyanide) 0.025 M, specific enz. activity 0.0001967 mol s^-1 g^-1, Km(L-Cysteine) 8e-05 M, concentration(L-Cysteine) 0.005 M
Spinacia oleracea: L-3-cyanoalanine synthase (EC 4.4.1.9), CYSC (Q43153). Source: beta-Cyanoalanine synthase is a mitochondrial cysteine synthase-like protein in spinach and Arabidopsis (PMID 10889265).
  - Cyanide + L-Cysteine => Sulfide + 3-Cyano-L-alanine; recombinant; pH 8.9, 30 °C; Km(Cyanide) 0.0001 M, concentration(L-Cysteine) 0.005 M, concentration(Cyanide) 0.025 M, Km(L-Cysteine) 0.00214 M, specific enz. activity 0.002617 mol s^-1 g^-1